gnl2 (ZFIN:ZDB-GENE-040426-2317)
Organism: Danio rerio
Type: Gene Ontology causal activity model

Annotated activities:
- gnl2 acts causally upstream of or within regulation of neuron differentiation [PMID 21565180]
- gnl2 acts causally upstream of or within neural retina development [PMID 21565180]
- gnl2 acts causally upstream of or within cleavage in ITS2 between 5.8S rRNA and LSU-rRNA of tricistronic rRNA transcript (SSU-rRNA, 5.8S rRNA, LSU-rRNA) [PMID 24211311]
- gnl2 acts causally upstream of or within regulation of exit from mitosis [PMID 21565180]